Text mining of the figure suggests these Homo sapiens genes: IGF1, SGK1, JUNB, MTOR, SMAD2, SMAD3, IGF1R
Text mining of the figure suggests these Mus musculus genes: Igf1, Sgk1, Junb, Mtor, Smad2, Smad3, Igf1r

Caption: Signaling modules that are important therapeutic targets to counteract muscle wasting. Most of the pathways converge onto a final common pathway centered on Akt-mTOR-FoxO module. The dotted lines point to pathways that are not yet dissected.
Paper: Protein breakdown in muscle wasting: Role of autophagy-lysosome and ubiquitin-proteasome. Marco Sandri. Int J Biochem Cell Biol. 2013 Oct;45(10):2121-2129. PMC3775123, F2
Pathway figure: Signaling modules that are important therapeutic targets to counteract muscle wasting
